Pathway figure: Resveratrol, novel application by preconditioning to attenuate myocardial ischemia/reperfusion injury in mice through regulate AMPK pathway and autophagy level
Paper: Resveratrol, novel application by preconditioning to attenuate myocardial ischemia/reperfusion injury in mice through regulate AMPK pathway and autophagy level. Haiyan Li, et al. J Cell Mol Med. 2022 Aug;26(15):4216-4229. PMC9345293, F7

Caption: Underlying molecular mechanisms of the protective effects of resveratrol (RSV) against the myocardial ischemia/reperfusion injury of mice. Scheme summarizing the protective effects of RSV preconditioning attenuates MI/RI via activating of AMPK/SIRT1‐FOXO1 signalling and autophagy. MI/RI amplifies inflammation and ROS overproduction, Importantly, RSV upregulated the AMPK signalling pathway, contributing to inhibit MI/RI‐induced inflammation and oxidative stress and induced autophagy to mitigate MI/RI
